1,1-bis(4-hydroxyphenyl)-2,2-dichloroethylene
Danio rerio, Comparative Toxicogenomics Database, MeSH C000705689

1,1-bis(4-hydroxyphenyl)-2,2-dichloroethylene results in increased expression of mRNA:
- cyp19a1b, esr1, f13a1a.1, vtg1 (PMID 36195136)
- cat, gpx1a (PMID 36497860)

1,1-bis(4-hydroxyphenyl)-2,2-dichloroethylene results in increased activity of protein:
- esr2a (PMID 36195136)

1,1-bis(4-hydroxyphenyl)-2,2-dichloroethylene results in decreased expression of mRNA:
- esr2b (PMID 36497860)

1,1-bis(4-hydroxyphenyl)-2,2-dichloroethylene affects the expression of mRNA:
- sod1 (PMID 36497860)

Interactions in context:
- 1,1-bis(4-hydroxyphenyl)-2,2-dichloroethylene inhibits the reaction [Estradiol results in increased activity of ESR1 protein] (PMID 36195136)
- 1,1-bis(4-hydroxyphenyl)-2,2-dichloroethylene inhibits the reaction [Estradiol results in increased activity of ESR2A protein] (PMID 36195136)
- 1,1-bis(4-hydroxyphenyl)-2,2-dichloroethylene inhibits the reaction [Estradiol results in increased activity of ESR2B protein] (PMID 36195136)

Effects on cell and tissue processes:
- 1,1-bis(4-hydroxyphenyl)-2,2-dichloroethylene results in increased DNA-binding transcription factor activity, in Brain (PMID 36195136)
- 1,1-bis(4-hydroxyphenyl)-2,2-dichloroethylene affects embryo development, in Embryo, Nonmammalian (PMID 36805134)
- [1,1-bis(4-hydroxyphenyl)-2,2-dichloroethylene affects embryo development] which affects embryonic body morphogenesis, in Embryo, Nonmammalian, Body Regions (PMID 36805134)
- [1,1-bis(4-hydroxyphenyl)-2,2-dichloroethylene affects embryo development] which affects heart development, in Embryo, Nonmammalian, Heart (PMID 36805134)
- 1,1-bis(4-hydroxyphenyl)-2,2-dichloroethylene affects embryonic body morphogenesis, in Embryo, Nonmammalian, Body Regions (PMID 36805134)
- 1,1-bis(4-hydroxyphenyl)-2,2-dichloroethylene affects glutathione metabolic process, in Tissues (PMID 36497860)
- [1,1-bis(4-hydroxyphenyl)-2,2-dichloroethylene affects glutathione metabolic process] which results in increased abundance of Glutathione, in Tissues (PMID 36497860)
- 1,1-bis(4-hydroxyphenyl)-2,2-dichloroethylene results in increased glutathione peroxidase activity, in Tissues (PMID 36497860)
- 1,1-bis(4-hydroxyphenyl)-2,2-dichloroethylene affects heart development, in Embryo, Nonmammalian, Heart (PMID 36805134)
- 1,1-bis(4-hydroxyphenyl)-2,2-dichloroethylene affects lipid oxidation, in Tissues (PMID 36497860)
- [1,1-bis(4-hydroxyphenyl)-2,2-dichloroethylene affects lipid oxidation] which results in increased abundance of Malondialdehyde, in Tissues (PMID 36497860)
- 1,1-bis(4-hydroxyphenyl)-2,2-dichloroethylene results in increased positive regulation of estradiol secretion, in Serum (PMID 36195136)
- 1,1-bis(4-hydroxyphenyl)-2,2-dichloroethylene results in increased positive regulation of intracellular estrogen receptor signaling pathway, in Liver (PMID 36195136)
- 1,1-bis(4-hydroxyphenyl)-2,2-dichloroethylene affects social behavior, in Embryo, Nonmammalian (PMID 36805134)
- 1,1-bis(4-hydroxyphenyl)-2,2-dichloroethylene affects superoxide dismutase activity, in Tissues (PMID 36497860)
